mitochondrial L-carnitine shuttle

Organisms with evidence: Rattus norvegicus, Homo sapiens
Source: MetaCyc
The source copy stores no step order; order and directions below are inferred from shared metabolites.

Reactions in order:
1. an O-long-chain-acyl-L-carnitine + coenzyme A => a long-chain fatty acyl-CoA + L-carnitine (EC 2.3.1.21; RXN-21778)
   enzyme: carnitine O acetyltransferase, gene not recorded
   follows step 3, 2
2. an O-long-chain-acyl-L-carnitine [out] + L-carnitine => an O-long-chain-acyl-L-carnitine + L-carnitine [out] (TRANS-RXN-177)
   enzyme: carnitine-acylcarnitine translocase [Rattus norvegicus], encoded by Slc25a20 (P97521); inhibited by N-ethylmaleimide, lauryl sulfobetaine, p-hydroxymercuribenzoate
   follows step 3
3. a long-chain fatty acyl-CoA + L-carnitine => an O-long-chain-acyl-L-carnitine + coenzyme A (EC 2.3.1.21; RXN-9918)
   enzyme: carnitine:fatty acyl CoA acyltransferase [Homo sapiens], encoded by CPT1A (P50416)
   enzyme: carnitine fatty acyl CoA transferase [Rattus norvegicus], encoded by Cpt1a (P32198); inhibited by malonyl-CoA; located in mitochondrial outer membrane
   enzyme: carnitine fatty acyl CoA transferase [Rattus norvegicus], encoded by Cpt2 (P18886)
   enzyme: carnitine O-palmitoyltransferase [Homo sapiens], encoded by CPT1C (Q8TCG5), CPT1B (Q92523)
   enzyme: carnitine O acetyltransferase [Homo sapiens], encoded by CPT2 (P23786); located in mitochondrion, mitochondrial inner membrane
   follows step 1

Genes (7): Slc25a20, CPT1A, Cpt1a, Cpt2, CPT1C, CPT1B, CPT2

Identifier: PWY-6111
Pathway class: Fatty Acid and Lipid Degradation
Expected taxonomic range: Eukaryota
Key reactions: carnitine fatty acyl CoA transferase
